Plekho1 (MGI:MGI:1914470)
Organism: Mus musculus
Type: Gene Ontology causal activity model

Annotated activities:
- Plekho1 acts causally upstream of or within regulation of cell shape [mutant phenotype: PMID 22553210]
- Plekho1 acts causally upstream of or within myoblast fusion [mutant phenotype: PMID 22553210]
- Plekho1 acts causally upstream of or within myoblast migration [mutant phenotype: PMID 22553210]
- Plekho1 acts causally upstream of or within lamellipodium morphogenesis [direct assay: PMID 22553210]
- Plekho1 has protein binding; input Arpc2 [physical interaction: PMID 22553210]
- Plekho1 has protein binding; input Capzb [physical interaction: PMID 22553210]
- Plekho1 has protein binding; input Arpc1a [physical interaction: PMID 22553210]
Other statements:
- Plekho1 (located in muscle cell projection membrane) [direct assay: PMID 22553210]
- Plekho1 (located in ruffle membrane) [direct assay: PMID 22553210]